Organism: Theileria annulata Ankara
Source: Library of Apicomplexan Metabolic Pathways (LAMP)

Enzymes:
- Dephospho-CoA kinase; EC Number: 2.7.1.24; Gene id: Missing in annotation
- Pantothenate kinase; EC Number: 2.7.1.33; Gene id: TA08490
- Pantetheine-phosphate adenylyltransferase; EC Number: 2.7.7.3; Gene id: Missing in annotation
- Holo-[acyl-carrier-protein] synthase; EC Number: 2.7.8.7; Gene id: Missing in annotation
- Phosphopantothenoylcysteine decarboxylase; EC Number: 4.1.1.36; Gene id: TA14440
- Phosphopantothenate-cysteine ligase; EC Number: 6.3.2.5; Gene id: TA12810
- Apo-Acyl carrier protein; EC Number: none; Gene id: TA14690

This is the pathway CoA biosynthesis

Coenzyme A (CoA) is an important cofactor (acyl-chain carrier) for many cellular functions including the citrate cycle and fatty acid biosynthesis and metabolism. Vitamin B5, also known as pantothenate is the precursor for CoA biosynthesis. Pantothenate synthesis takes place in plants, fungi and some bacteria, whereas animals salvage pantothenate from diet and CoA biosynthesis from pantothenate is present in most organisms. Plasmodium falciparum utilises pantothenate from host and converts it to CoA, whereas Toxoplasma gondii possesses the four enzymes required for the generation of pantothenate from the branched chain amino acid valine. Piroplasma species possess the ability to synthesise CoA from pantothenate, but cannot synthesise pantothenate de novo. The enzymes pantetheine-phosphate adenylyltransferase and holo-[ACP] synthase are missing in the gene models of all three Piroplasma species.

Sources and fates of metabolites:
- substrate Pantothenate, from Host
- product CoA, used in Pyruvate metabolism, Tricarboxylic acid (TCA) cycle
- substrate Methylene-THF, from Recycling of folate
- product THF, used in Recycling of folate
- substrate Cysteine, from Host
